MNXR204709: reaction in the MetaNetX namespace

Reaction: acyl carrier protein (MNXM1563620) + dodecanoate (MNXM402) = Dodecanoyl-ACP (n-C12:0ACP) (MNXM1563945) + H2O (WATER)
Not balanced or not checked.
Compounds:
- acyl carrier protein (MNXM1563620; vmhM:ACP), H4S*, charge 0, SMILES [H]S[*]([H])([H])[H]
- dodecanoate (MNXM402; chebi:18262), C12H23O2, charge -1, SMILES CCCCCCCCCCCC(=O)[O-]
- Dodecanoyl-ACP (n-C12:0ACP) (MNXM1563945; vmhM:ddcaACP), C12H23OS*, charge 0, SMILES [*]SC(=O)CCCCCCCCCCC
- H2O (WATER; mnx:WATER), H2O, charge 0, SMILES [H]O[H]

The same reaction in each source database:
- VMH FA120ACPH: Water + Dodecanoyl-ACP (n-C12:0ACP) => h + acyl carrier protein + laurate
